Nicotinate and nicotinamide metabolism (ec00760)

Organism: Escherichia coli K-12 MG1655
Source: ECMDB

Reactions of these enzymes among the pathway's metabolites:
1. Hydrogen ion + NADH + NADP => NADPH + NAD; enzyme: NAD(P) transhydrogenase subunit alpha (pntA), NAD(P) transhydrogenase subunit beta (pntB)
2. NADPH + NAD => NADP + NADH (PMID 22102590); enzyme: NAD(P) transhydrogenase subunit alpha (pntA), NAD(P) transhydrogenase subunit beta (pntB), Soluble pyridine nucleotide transhydrogenase (sthA)
3. Adenosine triphosphate + NAD => ADP + NADP (PMID 22102590); enzyme: Probable inorganic polyphosphate/ATP-NAD kinase (ppnK)
4. NAD + Water => Adenosine monophosphate + NMN (PMID 22102590); enzyme: NADH pyrophosphatase (nudC)

Proteins:
5'-nucleotidase yfbR (yfbR, b2291, P76491); 5'-nucleotidase yjjG (yjjG, b4374, P0A8Y1); L-aspartate oxidase (nadB, b2574, P10902); Multifunctional protein surE (surE, b2744, P0A840); NAD(P) transhydrogenase subunit alpha (pntA, b1603, P07001); NAD(P) transhydrogenase subunit beta (pntB, b1602, P0AB67); NADH pyrophosphatase (nudC, b3996, P32664); NH(3)-dependent NAD(+) synthetase (nadE, b1740, P18843); Nicotinamide-nucleotide amidohydrolase PncC (pncC, b2700, P0A6G3); Nicotinate phosphoribosyltransferase (pncB, b0931, P18133); Nicotinate-nucleotide adenylyltransferase (nadD, b0639, P0A752); Nicotinate-nucleotide pyrophosphorylase [carboxylating] (nadC, b0109, P30011); Probable inorganic polyphosphate/ATP-NAD kinase (ppnK, b2615, P0A7B3); Protein ushA (ushA, b0480, P07024); Purine nucleoside phosphorylase deoD-type (deoD, b4384, P0ABP8); Pyrazinamidase/nicotinamidase (pncA, b1768, P21369); Quinolinate synthase A (nadA, b0750, P11458); Soluble pyridine nucleotide transhydrogenase (sthA, b3962, P27306); Transcriptional regulator nadR (nadR, b4390, P27278)

Metabolites:
ADP; Adenosine monophosphate; Adenosine triphosphate; Ammonia; Carbon dioxide; Deoxyribose 1-phosphate; Dihydroxyacetone phosphate; Fumaric acid; Hydrogen peroxide; Iminoaspartic acid; L-Aspartic acid; NAD; NADH; NADP; NADPH; NMN; Niacinamide; Nicotinamide riboside; Nicotinamide ribotide; Nicotinic acid; Nicotinic acid adenine dinucleotide; Oxygen; Phosphate; Phosphoribosyl pyrophosphate; Propionic acid; Purine; Purine deoxyribonucleoside; Purine nucleoside; Pyrophosphate; Pyruvic acid; Quinolinic acid; Ribonucleoside; Ribose-1-phosphate; Succinic acid semialdehyde; Uridine 5'-monophosphate; Water; alpha-D-Aldose 1-phosphate